Regulated entity: ATP6V1H
Type: protein
Organism: Homo sapiens
Identifier: Q9UI12
Protein name: V-type proton ATPase subunit H

Curated causal relations that act on it:
1. TM9SF4 (Transmembrane 9 superfamily member 4) up-regulates the activity of ATP6V1H by binding.
  Evidence (PMID 25659576; Homo sapiens, HCT-116 cell, SW-480 cell): Here, we demonstrate that TM9SF4 represents a novel V-ATPase-associated protein involved in V-ATPase activation. We have observed in HCT116 and SW480 colon cancer cell lines that TM9SF4 interacts with the ATP6V1H subunit of the V-ATPase V1 sector. Suppression of TM9SF4 with small interfering RNAs strongly reduces assembly of V-ATPase V0/V1 sectors, thus reversing tumor pH gradient with a decrease of cytosolic pH, alkalization of intracellular vesicles and a reduction of extracellular acidity.
2. TFEB (Transcription factor EB) increases the expression of ATP6V1H by transcriptional regulation (indirect).
  Evidence (PMID 19556463; Figure 1): Under aberrant lysosomal storage conditions, TFEB translocated from the cytoplasm to the nucleus, resulting in the activation of its target genes. Expression analysis of lysosomal genes after TFEB overexpression and silencing. Blue bars show the fold change of the mRNA levels of lysosomal genes in TFEB- versus pcDNA3-transfected cells.